V3-3: pathway-derived functional interactions
Reactome functional interaction network. Organism: Homo sapiens.

V3-3 acts on [catalysis, same complex, shared input] VAV1, VAV2, VAV3.
V3-3 acts on [catalysis] BTK, C2, C4A, C4B, GAB2, GRAP2, GRB2, ITK, LAT, LAT2, LCP2, PRKCQ, RAC1, SHC1, SOS1, TEC.
V3-3 acts on and is acted on by [activation, catalysis, same complex, shared input] C1QA, C1QB, C1QC.
V3-3 acts on and is acted on by [catalysis, same complex, shared input] CD247, CD3G, FCGR1A, FCGR2A, FCGR3A, IGHG1, IGHG2, IGHG3, IGHG4, IGHV, IGHV1-2, IGHV1-46, IGHV1-69, IGHV2-5, IGHV2-70, IGHV3-11, IGHV3-13, IGHV3-23, IGHV3-30, IGHV3-33, IGHV3-48, IGHV3-53, IGHV3-7, IGHV3-9, IGHV4-34, IGHV4-39, IGHV4-59, IGHV7-81, IGLC1, IGLC2, IGLC3, IGLC6, IGLC7, PLCG1, PLCG2, SYK.
V3-3 acts on and is acted on by [catalysis, shared input] IGKC, IGKV1-12, IGKV1-16, IGKV1-17, IGKV1-33, IGKV1-39, IGKV1-5, IGKV1D-12, IGKV1D-16, IGKV2-29, IGKV2-30, IGKV2D-28, IGKV2D-30, IGKV2D-40, IGKV3-11, IGKV3-15, IGKV3-20, IGKV3D-20, IGKV4-1, IGKV5-2, IGLV, IGLV1-40, IGLV1-44, IGLV1-47, IGLV1-51, IGLV2-11, IGLV2-14, IGLV2-23, IGLV2-8, IGLV3-1, IGLV3-19, IGLV3-21, IGLV3-25, IGLV3-27, IGLV6-57, IGLV7-43, V1-11, V1-13, V1-16, V1-20, V1-3, V1-5, V1-7, V1-9, V2-11, V2-15, V2-17, V2-19, V2-8, V3-2, V3-4, V4-1, V4-2, V4-6, V5-1, V5-4, V5-6.
V3-3 is acted on by [activation] CRP.
V3-3 is acted on by [catalysis, same complex] LYN.
V3-3 is acted on by [catalysis] FGR, FYN, HCK, SRC, YES1.
V3-3 is functionally linked, without direction, to [same complex, shared input] CRK, DOCK1, ELMO1, ELMO2, FCAMR, FCER1A, FCER1G, FCGR2B, MS4A2, PIK3CA, PIK3CB, PIK3R1, PIK3R2, SERPING1.
V3-3 is functionally linked, without direction, to [same complex] AMBP, C1R, C1S, IGHA1, IGHA2, IGHE, JCHAIN.
V3-3 is functionally linked, without direction, to [shared input] ACTR2, ACTR3, ARPC1A, ARPC1B, ARPC2, ARPC3, ARPC4, ARPC5, MYH2, MYO1C.